Text mining of the figure suggests these Homo sapiens genes: NAIP, MPG, GPX4, KLF2, AMH, PPIA, LTB, SERPINE2, SPIB, LTA, LTBR, PGK1, PCK2, LEPR, CCL20, LUM, ALB, UCP2, ETV6, HAS3, IRS1, CD74, CTSB, SP1, JAK3, PLAT, PROCR, TFRC, CXCL2, PRF1, TPM3, LOX, TP53, OPTN, IRF7, TCF3, SAA2, LCN2, EBI3, TNFRSF9, CD68, MAP3K3, F11R, MTF1

Caption: Network analysis of expression profiles of 10 μmol/L AA in HK-2 cells. We constructed the interaction network by BiblioSphere Pathway Edition software which was selected the genes with fold changes >2.0 and false discovery rates <0.05 after 10 μmol/L AA treatment. Intensity of nodes for regulated genes and NFKB1 are color-coded according to their log2 expression values in gradient with red and green indicating the degree of gene upregulation or downregulation, respectively. As shown, NF-κB played a central role in the network.
Paper: Microarray analysis reveals the inhibition of nuclear factor-kappa B signaling by aristolochic acid in normal human kidney (HK-2) cells. Ya-yin Chen, et al. Acta Pharmacol Sin. 2010 Feb;31(2):227-236. PMC4002842, F2
Pathway figure: Network analysis of expression profiles of 10 μmol/L AA in HK-2 cells
